Organism: Arabidopsis thaliana
Source: PlantGSEA

Genes (23):
- AT1G73050 (Glucose-methanol-choline (GMC) oxidoreductase family protein)
- AT3G47000 (Glycosyl hydrolase family protein)
- AT3G47050 (Glycosyl hydrolase family protein)
- BGLU12 (beta glucosidase 12)
- BGLU13 (beta glucosidase 13)
- BGLU15 (beta glucosidase 15)
- BGLU17 (beta glucosidase 17)
- BGLU40 (beta glucosidase 40)
- BGLU44 (B-S glucosidase 44)
- BXL2 (beta-xylosidase 2)
- CYSC1 (cysteine synthase C1)
- EDA36 (Pyridoxal phosphate (PLP)-dependent transferases superfamily protein)
- GGT1 (glutamate:glyoxylate aminotransferase)
- NIT1 (nitrilase 1)
- NIT2 (nitrilase 2)
- NIT3 (nitrilase 3)
- NIT4 (nitrilase 4)
- SCPL27 (serine carboxypeptidase-like 27)
- SHM1 (serine transhydroxymethyltransferase 1)
- SHM3 (serine hydroxymethyltransferase 3)
- SHM4 (serine hydroxymethyltransferase 4)
- SHM6 (serine hydroxymethyltransferase 6)
- SHM7 (serine hydroxymethyltransferase 7)

Gene set: KEGG_CYANOAMINO_ACID_METABOLISM
Cyanoamino acid metabolism
Collection: other
